Glycogen biosynthesis in Burkholderia cenocepacia (strain HI2424)

Class: Glycan biosynthesis

Member: 1,4-alpha-glucan branching enzyme GlgB, gene glgB (Bcen2424_6497), UniProt A0KDG4, EC 2.4.1.18
  Transfers a segment of a (1->4)-alpha-D-glucan chain to a primary hydroxy group in a similar glucan chain.
  Evidence for the pathway: by sequence model
